Type: protein
Organism: Homo sapiens

Targets:
1. [this protein] up-regulates the quantity of COPII vesicle (complex) by binding. PMID 30605680
2. [this protein] up-regulates the quantity of SEC23A by binding; target in COPII vesicle. PMID 30605680
3. [this protein] up-regulates the quantity of SEC23B by binding; target in COPII vesicle. PMID 30605680
4. [this protein] up-regulates the quantity of SEC24A by binding; target in COPII vesicle. PMID 30605680
5. [this protein] up-regulates the quantity of SEC24B by binding; target in COPII vesicle. PMID 30605680
6. [this protein] up-regulates the quantity of SEC24C by binding; target in COPII vesicle. PMID 30605680
7. [this protein] up-regulates the quantity of SEC24D by binding; target in COPII vesicle. PMID 30605680

Regulator: SAR1A
Identifier: Q9NR31
Protein name: Small COPII coat GTPase SAR1A